Causal activity model. Organism: Homo sapiens.

1. enzyme inhibitor activity, enabled by TMX1 [PMID 37648867]
   input: TMEM68 [PMID 37648867]
   occurs in: endoplasmic reticulum membrane [PMID 37648867]
   part of: negative regulation of triglyceride biosynthetic process [PMID 37648867]
   directly negatively regulates (-) step 2 (TMEM68 phospholipid:diacylglycerol acyltransferase activity) [PMID 37648867]

2. phospholipid:diacylglycerol acyltransferase activity, enabled by TMEM68 [PMID 37648867]
   1,2-diacyl-sn-glycero-3-phosphocholine + 2-acyl-1-alkyl-sn-glycero-3-phosphocholine => triglyceride [PMID 37648867]
   occurs in: endoplasmic reticulum membrane [PMID 37648867]
   part of: triglyceride biosynthetic process [PMID 37648867]

Gene products: TMEM68, TMX1

Model: Triglyceride biosynthesis via canonical (DGAT1 and DGAT2) and alternative (DIESL/TMEM68) triglyceride biosynthesis pathways (Human).